Organism: Escherichia coli (strain UTI89 / UPEC)

Member: Lipoprotein signal peptidase, gene lspA (UTI89_C0029), UniProt Q1RGH5, EC 3.4.23.36
  Release of signal peptides from bacterial membrane prolipoproteins. Hydrolyzes -Xaa-Yaa-Zaa-|-(S,diacylglyceryl)Cys-, in which Xaa is hydrophobic (preferably Leu), and Yaa (Ala or Ser) and Zaa (Gly or Ala) have small, neutral side chains.
  Location: Cell inner membrane; Multi-pass membrane protein
  Function: This protein specifically catalyzes the removal of signal peptides from prolipoproteins.
  Evidence for the pathway: by sequence model

Pathway: lipoprotein biosynthesis (signal peptide cleavage) (protein modification) in Escherichia coli (strain UTI89 / UPEC).
